Organism: Listeria innocua serovar 6a (strain ATCC BAA-680 / CLIP 11262)

Sub-pathway: L-glutamate 5-semialdehyde from L-glutamate
Step 1 of 2: Glutamate 5-kinase, gene proB (lin1228), UniProt Q92CE4, EC 2.7.2.11
  L-glutamate + ATP = L-glutamyl 5-phosphate + ADP [RHEA:14877]
  Location: Cytoplasm
  Function: Catalyzes the transfer of a phosphate group to glutamate to form L-glutamate 5-phosphate.
  Evidence for the pathway: by sequence model
Step 2 of 2: Gamma-glutamyl phosphate reductase, gene proA (lin1227), UniProt Q92CE5, EC 1.2.1.41
  L-glutamate 5-semialdehyde + phosphate + NADP(+) = L-glutamyl 5-phosphate + NADPH + H(+) [RHEA:19541]
  Location: Cytoplasm
  Evidence for the pathway: by sequence model

Pathway: L-proline biosynthesis (amino-acid biosynthesis) in Listeria innocua serovar 6a (strain ATCC BAA-680 / CLIP 11262).
